RHEA:72439: (E)-ferulate + ATP + H(+) = (E)-feruloyl-AMP + diphosphate

Left side:
- (E)-ferulate [trans-ferulate]: CHEBI:29749; formula C10H9O4, charge -1; SMILES COc1cc(/C=C/C(=O)[O-])ccc1O
- ATP [ATP(4−)]: CHEBI:30616; formula C10H12N5O13P3, charge -4; SMILES Nc1ncnc2c1ncn2[C@@H]1O[C@H](COP(=O)([O-])OP(=O)([O-])OP(=O)([O-])[O-])[C@@H](O)[C@H]1O
- H(+) [hydron]: CHEBI:15378; formula H, charge 1; SMILES [H+]
Right side:
- (E)-feruloyl-AMP [trans-feruloyl-AMP(1−)]: CHEBI:192350; formula C20H21N5O10P, charge -1; SMILES COc1cc(/C=C/C(=O)OP(=O)([O-])OC[C@H]2O[C@@H](n3cnc4c(N)ncnc43)[C@H](O)[C@@H]2O)ccc1O
- diphosphate [diphosphate(3−)]: CHEBI:33019; formula HO7P2, charge -3; SMILES O=P([O-])([O-])OP(=O)([O-])O
Reaction SMILES (left to right): COC1=C(O)C=CC(/C=C/C(=O)[O-])=C1.NC1=NC=NC2=C1N=CN2[C@@H]1O[C@H](COP(=O)([O-])OP(=O)([O-])OP(=O)([O-])[O-])[C@@H](O)[C@H]1O.[H+]>>COC1=CC(/C=C/C(=O)OP(=O)([O-])OC[C@H]2O[C@@H](N3C=NC4=C3N=CN=C4N)[C@H](O)[C@@H]2O)=CC=C1O.O=P([O-])([O-])OP(=O)([O-])O
Status: approved, chemically balanced.
Comment: RHEA:72439 part of RHEA:36251
Specific form of: a carboxylate + ATP + H(+) = an acyl-AMP + diphosphate (RHEA:56896)

Enzymes curated in Swiss-Prot (10 proteins, 3 organisms):
- Arabidopsis thaliana (Mouse-ear cress): 4CL1, 4-coumarate--CoA ligase 1 (Q42524; physiological direction left-to-right; curator inference; PMID:10417722); 4CLL6, 4-coumarate--CoA ligase-like 6 (Q84P24; physiological direction left-to-right; curator inference; PMID:24838974); 4CL4, 4-coumarate--CoA ligase 4 (Q9LU36; physiological direction left-to-right; experimental; PMID:14769935); 4CL3, 4-coumarate--CoA ligase 3 (Q9S777; physiological direction left-to-right; curator inference; PMID:10417722)
- Nicotiana tabacum (Common tobacco): 4CL2, 4-coumarate--CoA ligase 2 (O24146; physiological direction left-to-right; experimental; PMID:26412334)
- Oryza sativa subsp. japonica (Rice): 4CL1, 4-coumarate--CoA ligase 1 (P17814; physiological direction left-to-right; curator inference; PMID:21807887, PMID:23246835); 4CL2, 4-coumarate--CoA ligase 2 (Q42982; physiological direction left-to-right; curator inference; PMID:21807887, PMID:23246835); 4CL4, 4-coumarate--CoA ligase 4 (Q67W82; physiological direction left-to-right; curator inference; PMID:21807887, PMID:23246835); 4CL3, 4-coumarate--CoA ligase 3 (Q6ETN3; physiological direction left-to-right; curator inference; PMID:21807887, PMID:23246835); 4CL5, 4-coumarate--CoA ligase 5 (Q6ZAC1; physiological direction left-to-right; curator inference; PMID:21807887, PMID:23246835)

Literature: PMID:26412334
